Organism: Homo sapiens
Source: PhosphoSitePlus regulatory sites

Modified sites with a known effect (1):
- S222 phosphorylation: ETPVIVGsALCALEG | domain GTP_EFTU | function: molecular association, regulation | process: autophagy, inhibited | protein binding: ATG5 (disrupted) | note: mitophagy inhibited | PMID 33113344

Protein: TUFM (Tu translation elongation factor, mitochondrial)
Protein type: Mitochondrial; RNA-binding; Translation; Translation elongation
UniProt: P49411
